Relations of Homo sapiens SNORD62A in Comparative Toxicogenomics Database, through Pathway Commons

SNORD62A is affected by Lactic Acid [PMID 30851411]; valproic acid [PMID 29154799]; versicolorin A [PMID 32106047].